Compound: Quinolinate
KEGG compound C03722
Also called: Pyridine-2,3-dicarboxylate; Quinolinic acid; 2,3-Pyridinedicarboxylic acid

Properties:
  Formula: C7H5NO4
  Exact mass: 167.0219
  Mol weight: 167.12

Reactions:
  beta-Alanine <=> Quinolinate (R00915)
  Nicotinate D-ribonucleotide + Diphosphate + CO2 <=> Quinolinate + 5-Phospho-alpha-D-ribose 1-diphosphate (R03348, EC 2.4.2.19)
  Quinolinate + 2 H2O + Orthophosphate <=> Iminoaspartate + Glycerone phosphate (R04292, EC 2.5.1.72)
  Quinolinate + H2O <=> 2-Amino-3-carboxymuconate semialdehyde (R04293)

Pathways:
  Tryptophan metabolism (map00380)
  beta-Alanine metabolism (map00410)
  Nicotinate and nicotinamide metabolism (map00760)
  Biosynthesis of plant secondary metabolites (map01060)
  Biosynthesis of alkaloids derived from ornithine, lysine and nicotinic acid (map01064)
  Metabolic pathways (map01100)
  Biosynthesis of cofactors (map01240)

Modules:
  NAD biosynthesis, aspartate => quinolinate => NAD (M00115)
  NAD biosynthesis, tryptophan => quinolinate => NAD (M00912)

Cross-references:
  CAS: 89-00-9
  PubChem: 6487
  KNApSAcK: C00007381
  PDB-CCD: NTM[PDBj]
  NIKKAJI: J4.298F
